Pathway figure: Influence of MCR on critical signaling pathways involved in embryonic myogenesis
Paper: Transcriptome Characterization of Repressed Embryonic Myogenesis Due to Maternal Calorie Restriction. Jun He, et al. Front Cell Dev Biol. 2020;8:527. PMC7332729, F5
Candidate Homo sapiens genes, from OCR of the figure and alias matching: CDC25B, NOTCH3, JAG1, CDC37L1, FZD6, HDAC4, ADAM19, VEGFA, DLL4, PIK3CG, RPS6KC1, WNT7B, MCM2, GADD45B, BMP1, LFNG, AMHR2, EIF1, MAML3, CDC20, ABL1, E2F1, E2F7, BMPER, ZBTB12, HDAC3, DTX2, EIF2B1, MCM3AP, PIK3IP1, DVL3, CDK4, RBPJ, CDK6, NUMBL, SMAD2, FZR1, IGF1R, IGFBP5, EIF2S1, EIF5B, GADD45G, WNT2, PIK3C2B, BMPR2, E2F3, CUL2, ANAPC15, EIF4A3, MCM3, ULK1, ULK2, PIK3R5, RPS6KA2

Caption: Influence of MCR on critical signaling pathways involved in embryonic myogenesis. Green diamonds indicate DE miRNAs identified between NE and RE group; Dots with different colors indicate miRNA targeted genes involving in different myogenic signaling pathways (gray: MAPK signaling pathway; yellow: mTOR signaling pathway; purple red: Notch signaling pathway; navy blue: WNT signaling pathway; wathet blue: BMP signaling pathway).
